Reaction: (Z)-glucobrassicin = 4-hydroxyglucobrassicin
Not balanced or not checked.
Compounds:
- (Z)-glucobrassicin (MNXM1370102; chebi:187898), C16H19N2O9S2, charge -1, SMILES O=S(=O)([O-])O/N=C(/CC1=CNC2=CC=CC=C12)S[C@@H]1O[C@H](CO)[C@@H](O)[C@H](O)[C@H]1O
- 4-hydroxyglucobrassicin (MNXM1370919; metacycM:4-HYDROXY-3-INDOLYLMETHYL-GLUCOSINOLATE), C16H19N2O10S2, charge -1, SMILES O=S(=O)([O-])O/N=C(/CC1=CNC2=C1C(O)=CC=C2)S[C@@H]1O[C@H](CO)[C@@H](O)[C@H](O)[C@H]1O

The same reaction in each source database:
- ModelSEED: Glucobrassicin = 4-Hydroxyglucobrassicin

Names: RXN-2162.c; RXN-2162.v

Source identifiers: ModelSEED rxn23775, ModelSEED rxn28263
MetaNetX MNXR176746
